MNXR129835: alcohol dehydrogenase (NADP(+))

Reaction: 4-phenylbutan-2-one (MNXM163762) + H(+) (MNXM1) + NADPH (MNXM738702) = (S)-4-Phenyl-2-butanol (MNXM165369) + NADP(+) (MNXM5)
Mass and charge balanced.
Compounds:
- 4-phenylbutan-2-one (MNXM163762; chebi:195507), C10H12O, charge 0, SMILES CC(=O)CCC1=CC=CC=C1
- H(+) (MNXM1; mnx:PROTON), H, charge 1, SMILES [H+]
- NADPH (MNXM738702; chebi:57783), C21H26N7O17P3, charge -4, SMILES NC(=O)C1=CN([C@@H]2O[C@H](COP(=O)([O-])OP(=O)([O-])OC[C@H]3O[C@@H](N4C=NC5=C4N=CN=C5N)[C@H](OP(=O)([O-])[O-])[C@@H]3O)[C@@H](O)[C@H]2O)C=CC1
- (S)-4-Phenyl-2-butanol (MNXM165369; sabiorkM:25523), C10H14O, charge 0, SMILES C[C@H](O)CCC1=CC=CC=C1
- NADP(+) (MNXM5; chebi:58349), C21H25N7O17P3, charge -3, SMILES NC(=O)C1=CC=C[N+]([C@@H]2O[C@H](COP(=O)([O-])OP(=O)([O-])OC[C@H]3O[C@@H](N4C=NC5=C4N=CN=C5N)[C@H](OP(=O)([O-])[O-])[C@@H]3O)[C@@H](O)[C@H]2O)=C1
EC numbers: 1.1.1.2 (alcohol dehydrogenase (NADP(+)))

The same reaction in each source database:
- SABIO-RK 10566: NADP+ + (S)-4-Phenyl-2-butanol = H+ + NADPH + Benzylacetone
